A biochemical reaction

## Equation
ATP + Protein histidine <=> ADP + Protein N(tau)-phospho-L-histidine

## Compounds
* ATP (C00002, C10H16N5O13P3)
* ADP (C00008, C10H15N5O10P2)
* Protein histidine (C00615, C7H8N4O2R2)
* Protein N(tau)-phospho-L-histidine (C04262, C7H9N4O5PR2)

## Substrate-product pairs
* ATP / ADP (RC00002)
* Protein histidine / Protein N(tau)-phospho-L-histidine (RC00760)

This reaction is ATP:protein-L-histidine N(tau)-phosphotransferase.
KEGG reaction R02626

## Enzymes
* protein-histidine tele-kinase (EC 2.7.13.2)

## Cross-references
* RHEA: 11863
